MNXR152781: N-acetylneuraminate:proton symport

Reaction: PMF [side 1] + N-acetylneuraminate [side 1] = PMF [side 2] + N-acetylneuraminate [side 2]
Mass and charge balanced. Transport between compartments.

The same reaction in each source database:
- MetaCyc TRANS-RXN-25 (N-acetylneuraminate:proton symport): N-acetylneuraminate [outside] + H+ [outside] <=> N-acetylneuraminate [inside] + H+ [inside]
- Rhea 28987: N-acetylneuraminate(in) + H(+)(in) = N-acetylneuraminate(out) + H(+)(out)
- ModelSEED rxn05487 (N-acetylneuraminate proton symport; ACNAMt2; Transport of N-acetylneuraminate): H+ [outside] + Neu5Ac [outside] = H+ [inside] + Neu5Ac [inside]
- ModelSEED rxn08050 (N-acetylneuraminate proton symport (periplasm); ACNAMt2pp; N-acetylneuraminate proton symport; Transport of N-acetylneuraminate): H+ [outside] + Neu5Ac [outside] = H+ [inside] + Neu5Ac [inside]
- ModelSEED rxn29090 (Transport of N-acetylneuraminate; N-acetylneuraminate proton symport; TRANS-RXN-25.cp): H+ [outside] + Neu5Ac [outside] = H+ [inside] + Neu5Ac [inside]
- ModelSEED rxn29660 (TRANS-RXNAVI-26524.ce.brachyexp.N-ACETYLNEURAMINATE_N-ACETYLNEURAMINATE; N-acetylneuraminate proton symport; Transport of N-acetylneuraminate): H+ [outside] + Neu5Ac [outside] = H+ [inside] + Neu5Ac [inside]
